Target: CXCL10
Organism: Homo sapiens
Identifier: P02778
Protein name: C-X-C motif chemokine 10

Regulation collected from pathway and interaction resources:
1. IRF3 (Interferon regulatory factor 3) activates CXCL10 [SPIKE, Wang; PMID 12354379]
2. Signalling regulators without a cited paper, each inhibits CXCL10: CCL21 [Wang]
3. Signalling regulators without a cited paper, each activates CXCL10: HMOX1, IFNG, IL17F, IL1B, OSM, TNF [Wang]; STAT1 [SPIKE, Wang]
4. NFKB1 complex induces transcription of CXCL10 [CytReg, ExTRI, GEREDB, NTNU.Curated, TRRUST; PMID 10756005, 15226358, 15764644, 16253303, 16282450, 16574902, 16818736, 16982926, 17274000, 17449583, 18046562, 19342664, 19479051, 19660139, 19929594, 20164184, 20833730, 21249144, 21497908, 21945666, 22030901, 23740952, 23932714, 24257594, 24701034, 25199798]
5. NFKB1+NFKB2 complex induces transcription of CXCL10 [CytReg, ExTRI, GEREDB, NTNU.Curated, TRRUST; PMID 10756005, 15226358, 15764644, 16253303, 16282450, 16574902, 16818736, 16982926, 17274000, 17449583, 18046562, 19342664, 19479051, 19660139, 19929594, 20164184, 20833730, 21249144, 21497908, 21945666, 22030901, 23740952, 23932714, 24257594, 24701034, 25199798]
6. NFKB1+REL complex induces transcription of CXCL10 [CytReg, ExTRI, GEREDB, NTNU.Curated, TRRUST; PMID 10756005, 15226358, 15764644, 16253303, 16282450, 16574902, 16818736, 16982926, 17274000, 17449583, 18046562, 19342664, 19479051, 19660139, 19929594, 20164184, 20833730, 21249144, 21497908, 21945666, 22030901, 23740952, 23932714, 24257594, 24701034, 25199798]
7. NFKB1+RELA complex induces transcription of CXCL10 [CytReg, ExTRI, GEREDB, NTNU.Curated, TRRUST; PMID 10756005, 15226358, 15764644, 16253303, 16282450, 16574902, 16818736, 16982926, 17274000, 17449583, 18046562, 19342664, 19479051, 19660139, 19929594, 20164184, 20833730, 21249144, 21497908, 21945666, 22030901, 23740952, 23932714, 24257594, 24701034, 25199798]
8. NFKB1+RELB complex induces transcription of CXCL10 [CytReg, ExTRI, GEREDB, NTNU.Curated, TRRUST; PMID 10756005, 15226358, 15764644, 16253303, 16282450, 16574902, 16818736, 16982926, 17274000, 17449583, 18046562, 19342664, 19479051, 19660139, 19929594, 20164184, 20833730, 21249144, 21497908, 21945666, 22030901, 23740952, 23932714, 24257594, 24701034, 25199798]
9. NFKB2 complex induces transcription of CXCL10 [CytReg, ExTRI, GEREDB, NTNU.Curated, TRRUST; PMID 10756005, 15226358, 15764644, 16253303, 16282450, 16574902, 16818736, 16982926, 17274000, 17449583, 18046562, 19342664, 19479051, 19660139, 19929594, 20164184, 20833730, 21249144, 21497908, 21945666, 22030901, 23740952, 23932714, 24257594, 24701034, 25199798]
10. NFKB2+REL complex induces transcription of CXCL10 [CytReg, ExTRI, GEREDB, NTNU.Curated, TRRUST; PMID 10756005, 15226358, 15764644, 16253303, 16282450, 16574902, 16818736, 16982926, 17274000, 17449583, 18046562, 19342664, 19479051, 19660139, 19929594, 20164184, 20833730, 21249144, 21497908, 21945666, 22030901, 23740952, 23932714, 24257594, 24701034, 25199798]
11. NFKB2+RELA complex induces transcription of CXCL10 [CytReg, ExTRI, GEREDB, NTNU.Curated, TRRUST; PMID 10756005, 15226358, 15764644, 16253303, 16282450, 16574902, 16818736, 16982926, 17274000, 17449583, 18046562, 19342664, 19479051, 19660139, 19929594, 20164184, 20833730, 21249144, 21497908, 21945666, 22030901, 23740952, 23932714, 24257594, 24701034, 25199798]
12. NFKB2+RELB complex induces transcription of CXCL10 [CytReg, ExTRI, GEREDB, NTNU.Curated, TRRUST; PMID 10756005, 15226358, 15764644, 16253303, 16282450, 16574902, 16818736, 16982926, 17274000, 17449583, 18046562, 19342664, 19479051, 19660139, 19929594, 20164184, 20833730, 21249144, 21497908, 21945666, 22030901, 23740952, 23932714, 24257594, 24701034, 25199798]
13. REL complex induces transcription of CXCL10 [CytReg, ExTRI, GEREDB, NTNU.Curated, TRRUST; PMID 10756005, 15226358, 15764644, 16253303, 16282450, 16574902, 16818736, 16982926, 17274000, 17449583, 18046562, 19342664, 19479051, 19660139, 19929594, 20164184, 20833730, 21249144, 21497908, 21945666, 22030901, 23740952, 23932714, 24257594, 24701034, 25199798]
14. RELA complex induces transcription of CXCL10 [CytReg, ExTRI, GEREDB, NTNU.Curated, TRRUST; PMID 10756005, 15226358, 15764644, 16253303, 16282450, 16574902, 16818736, 16982926, 17274000, 17449583, 18046562, 19342664, 19479051, 19660139, 19929594, 20164184, 20833730, 21249144, 21497908, 21945666, 22030901, 23740952, 23932714, 24257594, 24701034, 25199798]
15. RELA+RELB complex induces transcription of CXCL10 [CytReg, ExTRI, GEREDB, NTNU.Curated, TRRUST; PMID 10756005, 15226358, 15764644, 16253303, 16282450, 16574902, 16818736, 16982926, 17274000, 17449583, 18046562, 19342664, 19479051, 19660139, 19929594, 20164184, 20833730, 21249144, 21497908, 21945666, 22030901, 23740952, 23932714, 24257594, 24701034, 25199798]
16. RELB complex induces transcription of CXCL10 [CytReg, ExTRI, GEREDB, NTNU.Curated, TRRUST; PMID 10756005, 15226358, 15764644, 16253303, 16282450, 16574902, 16818736, 16982926, 17274000, 17449583, 18046562, 19342664, 19479051, 19660139, 19929594, 20164184, 20833730, 21249144, 21497908, 21945666, 22030901, 23740952, 23932714, 24257594, 24701034, 25199798]
17. REL+RELA complex induces transcription of CXCL10 [CytReg, ExTRI, GEREDB, NTNU.Curated, TRRUST; PMID 10756005, 15226358, 15764644, 16253303, 16282450, 16574902, 16818736, 16982926, 17274000, 17449583, 18046562, 19342664, 19479051, 19660139, 19929594, 20164184, 20833730, 21249144, 21497908, 21945666, 22030901, 23740952, 23932714, 24257594, 24701034, 25199798]
18. REL+RELB complex induces transcription of CXCL10 [CytReg, ExTRI, GEREDB, NTNU.Curated, TRRUST; PMID 10756005, 15226358, 15764644, 16253303, 16282450, 16574902, 16818736, 16982926, 17274000, 17449583, 18046562, 19342664, 19479051, 19660139, 19929594, 20164184, 20833730, 21249144, 21497908, 21945666, 22030901, 23740952, 23932714, 24257594, 24701034, 25199798]
19. RELA (Transcription factor p65) induces transcription of CXCL10 [CytReg, ExTRI, KEGG, NTNU.Curated, RegNetwork, TRED, TRRUST, DoRothEA confidence A; PMID 10756005, 15226358, 16253303, 16818736, 16982926, 17449583, 19342664, 19479051, 19929594, 20164184, 20833730, 21249144, 22030901, 23740952, 23932714, 24257594, 24701034, 25199798]
20. STAT1 (Signal transducer and activator of transcription 1-alpha/beta) activates (majority of sources) or inhibits CXCL10 [ARACNe-GTEx, CytReg, DoRothEA-A, ExTRI, GEREDB, KEGG, NTNU.Curated, ORegAnno, PAZAR, TRRUST, DoRothEA confidence A; PMID 12754213, 15006601, 17558387, 19136629, 19479051, 20585034, 20833730, 22022583, 23153456, 23740952, 24127910, 25199798, 28262979, 9690917, 9858321]
21. NFKB1 (Nuclear factor NF-kappa-B p105 subunit) induces transcription of CXCL10 [CytReg, ExTRI, GEREDB, KEGG, RegNetwork, TRED, TRRUST, DoRothEA confidence A; PMID 10756005, 16253303, 16818736, 16982926, 17274000, 19342664, 19479051, 19929594, 20164184, 20579762, 21249144, 24701034, 24257594]
22. IRF1 (Interferon regulatory factor 1) induces transcription of CXCL10 [ARACNe-GTEx, CytReg, ExTRI, TRRUST, DoRothEA confidence A; PMID 16253303, 17167270, 19342664, 19541350, 19880820, 19929594, 24127910, 24130180, 27551049, 9794404, 9858321]
23. IRF3 (Interferon regulatory factor 3) induces transcription of CXCL10 [CytReg, ExTRI, GEREDB, KEGG, TRRUST, DoRothEA confidence A; PMID 12821121, 16253303, 16490936, 18691624, 19541850, 20483755, 23405030, 24257594]
24. IRF7 (Interferon regulatory factor 7) induces transcription of CXCL10 [CytReg, HOCOMOCO, KEGG, TRRUST, DoRothEA confidence A; PMID 16253303, 20483755, 23405030, 24701034]
25. JUN (Transcription factor Jun) induces transcription of CXCL10 [CytReg, ExTRI; PMID 19299558, 23250032]
26. DDIT3 (DNA damage-inducible transcript 3 protein) induces transcription of CXCL10 [ExTRI, NTNU.Curated; PMID 22653339]
27. DDIT3 (DDIT3 upstream open reading frame protein) induces transcription of CXCL10 [ExTRI, NTNU.Curated; PMID 22653339]
28. IRF2 (Interferon regulatory factor 2) induces transcription of CXCL10 [CytReg; PMID 17167270]
29. IRF5 (Interferon regulatory factor 5) induces transcription of CXCL10 [CytReg; PMID 12138184]
30. IRF9 (Interferon regulatory factor 9) induces transcription of CXCL10 [ARACNe-GTEx, ExTRI, KEGG, NTNU.Curated, DoRothEA confidence D; PMID 9794404]
31. IRX2 (Iroquois-class homeodomain protein IRX-2) represses transcription of CXCL10 [GOA, SIGNOR; PMID 26560478]
32. KLF4 (Krueppel-like factor 4) represses transcription of CXCL10 [ExTRI, GEREDB, NTNU.Curated; PMID 20519630]
33. REL (Proto-oncogene c-Rel) induces transcription of CXCL10 [ExTRI, NTNU.Curated; PMID 18715197]
34. hsa-miR-15a-5p targets the mRNA of CXCL10 [miRTarBase; PMID 26845678]
35. hsa-miR-34a targets the mRNA of CXCL10 [miRTarBase; PMID 33229509]
36. Binding partners, no direction known: CEBPB [KEGG]; CXCL10 [HINT, HPRD; PMID 12737818]; FOS [KEGG]; VCAN [HPRD, InnateDB; PMID 11083865]

Intercellular roles and location: extracellular, ligand, receptor, secreted